Relations of Homo sapiens CA1 in Recon X, through Pathway Commons
These relations were computed from reaction records, so a cited paper may support only one of the underlying steps.

CA1 catalyses a step that follows the step catalysed by ABTB2 [PMID 1657986, 7574487, 11101628, 11172051, 11676494, 12054464 and 1 more]; ALDH1L1 [PMID 7574487, 11101628, 11172051, 11676494, 14600151]; AQP8 [PMID 7574487, 11101628, 11172051, 11676494, 14600151, 15749715]; CAT [PMID 1657986, 7574487, 11101628, 11172051, 11676494, 12054464 and 1 more]; ITPA [PMID 7574487, 10727395, 11101628, 11172051, 11676494, 14600151]; RRM1 [PMID 7574487, 11101628, 11172051, 11676494, 14600151, 14722772]; RRM2 [PMID 7574487, 11101628, 11172051, 11676494, 14600151, 14722772]; RRM2B [PMID 7574487, 11101628, 11172051, 11676494, 14600151, 14722772]; SLC11A2 [PMID 7574487, 11076394, 11076396, 11101628, 11172051, 11676494 and 2 more]; SLC13A3 [PMID 7574487, 11076394, 11076396, 11101628, 11172051, 11676494 and 2 more]; SLC4A1 [PMID 7574487, 11101628, 11172051, 11302728, 11676494, 12027221 and 2 more]; SLC4A10 [PMID 120192, 234739, 1554744, 2169869, 3080418, 4994926 and 21 more]; SLC4A2 [PMID 7574487, 11101628, 11172051, 11302728, 11676494, 12027221 and 2 more]; SLC4A7 [PMID 7574487, 10993873, 11101628, 11172051, 11676494, 11875267 and 2 more]; SLC4A8 [PMID 120192, 234739, 1554744, 2169869, 3080418, 4994926 and 22 more]; SLC4A9 [PMID 7574487, 11101628, 11172051, 11302728, 11676494, 12027221 and 2 more]; SLC5A1 [PMID 2490366, 7574487, 8063771, 11024018, 11034615, 11101628 and 4 more]; SLC7A9 [PMID 7574487, 11076394, 11076396, 11101628, 11172051, 11676494 and 2 more]; SLCO1A2 [PMID 7574487, 8787677, 9007731, 9334206, 11101628, 11172051 and 3 more]; SLCO1B1 [PMID 7574487, 9007731, 9334206, 10358072, 11101628, 11172051 and 3 more]; SLCO1C1 [PMID 7574487, 9007731, 9334206, 11101628, 11172051, 11676494 and 2 more]; SLCO2A1 [PMID 7574487, 8787677, 9334206, 11101628, 11172051, 11676494 and 2 more]; SLCO2B1 [PMID 7574487, 9007731, 9334206, 11101628, 11172051, 11676494 and 2 more]; SLCO3A1 [PMID 7574487, 8787677, 9007731, 9334206, 11101628, 11172051 and 3 more]; SLCO4A1 [PMID 7574487, 8787677, 9007731, 9334206, 11101628, 11172051 and 3 more].
CA1 catalyses a step that precedes the step catalysed by ACACA [PMID 7574487, 11101628, 11172051, 11676494, 14600151]; ACACB [PMID 7574487, 11101628, 11172051, 11676494, 14600151]; AQP8 [PMID 120192, 234739, 1373524, 1510932, 1554744, 2169869 and 79 more]; ATP6V0A1 [PMID 120192, 234739, 1554744, 2169869, 3080418, 4994926 and 21 more]; ATP6V0A2 [PMID 120192, 234739, 1554744, 2169869, 3080418, 4994926 and 21 more]; ATP6V0A4 [PMID 120192, 234739, 1554744, 2169869, 3080418, 4994926 and 21 more]; ATP6V0B [PMID 120192, 234739, 1554744, 2169869, 3080418, 4994926 and 21 more]; ATP6V0C [PMID 120192, 234739, 1554744, 2169869, 3080418, 4994926 and 21 more]; ATP6V0D1 [PMID 120192, 234739, 1554744, 2169869, 3080418, 4994926 and 21 more]; ATP6V0D2 [PMID 120192, 234739, 1554744, 2169869, 3080418, 4994926 and 21 more]; ATP6V0E1 [PMID 120192, 234739, 1554744, 2169869, 3080418, 4994926 and 21 more]; ATP6V1A [PMID 120192, 234739, 1554744, 2169869, 3080418, 4994926 and 21 more]; ATP6V1B1 [PMID 120192, 234739, 1554744, 2169869, 3080418, 4994926 and 21 more]; ATP6V1B2 [PMID 120192, 234739, 1554744, 2169869, 3080418, 4994926 and 21 more]; ATP6V1C1 [PMID 120192, 234739, 1554744, 2169869, 3080418, 4994926 and 21 more]; ATP6V1C2 [PMID 120192, 234739, 1554744, 2169869, 3080418, 4994926 and 21 more]; ATP6V1D [PMID 120192, 234739, 1554744, 2169869, 3080418, 4994926 and 21 more]; ATP6V1E1 [PMID 120192, 234739, 1554744, 2169869, 3080418, 4994926 and 21 more]; ATP6V1E2 [PMID 120192, 234739, 1554744, 2169869, 3080418, 4994926 and 21 more]; ATP6V1F [PMID 120192, 234739, 1554744, 2169869, 3080418, 4994926 and 21 more]; ATP6V1G1 [PMID 120192, 234739, 1554744, 2169869, 3080418, 4994926 and 21 more]; ATP6V1G2 [PMID 120192, 234739, 1554744, 2169869, 3080418, 4994926 and 21 more]; ATP6V1G3 [PMID 120192, 234739, 1554744, 2169869, 3080418, 4994926 and 21 more]; ATP6V1H [PMID 120192, 234739, 1554744, 2169869, 3080418, 4994926 and 21 more]; CAD [PMID 7574487, 11101628, 11172051, 11676494, 14600151].
CA1 catalyses a step that precedes the step catalysed by GNE [PMID 4310599, 7574487, 11101628, 11172051, 11278832, 11676494 and 1 more]; ITPA [PMID 7574487, 10727395, 11101628, 11172051, 11676494, 14600151]; SLC11A2 [PMID 7574487, 11076394, 11076396, 11101628, 11172051, 11676494 and 2 more]; SLC13A3 [PMID 7574487, 11076394, 11076396, 11101628, 11172051, 11676494 and 2 more]; SLC26A1 [PMID 7574487, 11101628, 11172051, 11676494, 12759755, 14600151]; SLC26A11 [PMID 7574487, 11101628, 11172051, 11676494, 12759755, 14600151]; SLC26A2 [PMID 7574487, 11101628, 11172051, 11676494, 12759755, 14600151]; SLC26A3 [PMID 7574487, 11101628, 11172051, 11676494, 12759755, 14600151]; SLC26A7 [PMID 7574487, 11101628, 11172051, 11676494, 12759755, 14600151]; SLC26A9 [PMID 7574487, 11101628, 11172051, 11676494, 12759755, 14600151]; SLC4A1 [PMID 7574487, 11101628, 11172051, 11302728, 11676494, 12027221 and 2 more]; SLC4A10 [PMID 7574487, 11101628, 11172051, 11676494, 14600151, 14722772]; SLC4A2 [PMID 7574487, 11101628, 11172051, 11302728, 11676494, 12027221 and 2 more]; SLC4A7 [PMID 7574487, 10993873, 11101628, 11172051, 11676494, 11875267 and 2 more]; SLC4A8 [PMID 7574487, 11101628, 11172051, 11676494, 14600151, 14722772]; SLC4A9 [PMID 7574487, 11101628, 11172051, 11302728, 11676494, 12027221 and 2 more]; SLC5A1 [PMID 2490366, 7574487, 8063771, 11024018, 11034615, 11101628 and 4 more]; SLC7A9 [PMID 7574487, 11076394, 11076396, 11101628, 11172051, 11676494 and 2 more]; SLCO1A2 [PMID 7574487, 8787677, 9007731, 9334206, 11101628, 11172051 and 3 more]; SLCO1B1 [PMID 7574487, 9007731, 9334206, 10358072, 11101628, 11172051 and 3 more]; SLCO1C1 [PMID 7574487, 9007731, 9334206, 11101628, 11172051, 11676494 and 2 more]; SLCO2A1 [PMID 7574487, 8787677, 9334206, 11101628, 11172051, 11676494 and 2 more]; SLCO2B1 [PMID 7574487, 9007731, 9334206, 11101628, 11172051, 11676494 and 2 more]; SLCO3A1 [PMID 7574487, 8787677, 9007731, 9334206, 11101628, 11172051 and 3 more]; SLCO4A1 [PMID 7574487, 8787677, 9007731, 9334206, 11101628, 11172051 and 3 more].
CA1 catalyses a step that precedes the step catalysed by TCIRG1 [PMID 120192, 234739, 1554744, 2169869, 3080418, 4994926 and 21 more].
CA1 controls consumption of carbon dioxide [PMID 7574487, 11101628, 11172051, 11676494, 14600151]; hydrogencarbonate [PMID 120192, 234739, 1554744, 2169869, 3080418, 4994926 and 18 more]; water [PMID 7574487, 11101628, 11172051, 11676494, 14600151].
CA1 controls production of carbon dioxide [PMID 120192, 234739, 1554744, 2169869, 3080418, 4994926 and 18 more]; hydrogencarbonate [PMID 7574487, 11101628, 11172051, 11676494, 14600151]; water [PMID 120192, 234739, 1554744, 2169869, 3080418, 4994926 and 18 more].
CA1 controls transport of the chemical decanoate [PMID 16858612].